Leading Strand Synthesis

Organism: Homo sapiens
Source: Reactome R-HSA-69109

Part of: DNA strand elongation
Child pathways:
- Polymerase switching

The processive complex is responsible for synthesizing at least 5-10 kb of DNA in a continuous manner during leading strand synthesis. The incorporation of nucleotides by pol delta is quite accurate. However, incorporation of an incorrect nucleotide does occur occasionally. Misincorporated nucleotides are removed by the 3' to 5' exonucleolytic proofreading capability of pol delta.
References, PMID: 2175912, 7378348, 9191022

Members (sub-pathways included) (14): PCNA, POLA1, POLA2, POLD1, POLD2, POLD3, POLD4, PRIM1, PRIM2, RFC1, RFC2, RFC3, RFC4, RFC5